FGFR1OP2 (FGFR1 oncogene partner 2)
Signalling relations curated in SPIKE. Organism: Homo sapiens.

- Interacts with: IFT54 (Y2H) [PMID 17145710]